pyruvate fermentation to butanol I

Source: MetaCyc pathway diagram

Identifier: PWY-6583

Processes:
1. 2 acetyl-CoA <=> acetoacetyl-CoA + coenzyme A
   catalysed by: PhbA; acetyl-CoA acetyltransferase; AtoB (inhibited by acetoacetyl-CoA); acetyl-CoA C-acetyltransferase; PhaA; Erg10; mitochondrial acetyl-CoA acetyltransferase (needs or is activated by Na+ [mitochondrial matrix], K+ [mitochondrial matrix]); cytosolic acetyl-CoA acetyltransferase; BktB; MvaE (inhibited by coenzyme A); acetoacetyl-CoA thiolase; Thl (inhibited by butanoyl-CoA, ATP, iodoacetamide, 5,5'-dithio-bis-2-nitrobenzoate, coenzyme A)
2. acetoacetyl-CoA + H+ + NADH => (S)-3-hydroxybutanoyl-CoA + NAD+
   catalysed by: crotonyl-CoA hydratase/(S)-3-hydroxybutyryl-CoA dehydrogenase; MdpX; Hbd
3. (S)-3-hydroxybutanoyl-CoA <=> crotonyl-CoA + H2O
   catalysed by: enoyl-CoA hydratase; crotonyl-CoA hydratase/(S)-3-hydroxybutyryl-CoA dehydrogenase; Crt (inhibited by crotonyl-CoA); crotonase; Ech
4. crotonyl-CoA + a reduced electron-transfer flavoprotein <=> H+ + an oxidized electron-transfer flavoprotein + butanoyl-CoA
   catalysed by: butyryl-CoA dehydrogenase; Bcd; SCAD
5. NAD(P)H + butanoyl-CoA + H+ <=> NAD(P)+ + coenzyme A + butan-1-al
   catalysed by: AdhE; P0035
6. butan-1-al + NADPH + H+ <=> NADP+ + butan-1-ol
   catalysed by: aldehyde reductase (chloroplastic); aldo-keto reductase family 4 member C9 [chloroplast]; aldehyde reductase; NADPH-dependent butanol dehydrogenas; aldehyde reductase (chloroplastic) [chloroplast]
7. NADH + H+ + butan-1-al <=> butan-1-ol + NAD+
   catalysed by: P0035; BdhB; BdhA (needs or is activated by Zn2+) (inhibited by 4,7-phenanthroline, acetyl-CoA, butanoyl-CoA, ATP, (S)-NADHX, coenzyme A, o-phenanthroline, butan-1-ol); AdhE; YLL056C (inhibited by Cu2+, Ni2+, Zn2+)
8. pyruvate + coenzyme A + 2 an oxidized ferredoxin [iron-sulfur] cluster <=> 2 a reduced ferredoxin [iron-sulfur] cluster + H+ + CO2 + acetyl-CoA
   catalysed by: pyruvate synthase (PorB, PorD, PorC, PorA); pyruvate-ferredoxin oxidoreductase; pyruvate synthase; pyruvate:ferredoxin oxidoreductase; pyruvate decarboxylase / pyruvate ferredoxin oxidoreductase (PorB, PorG, PorD, PorA); PfoA (needs or is activated by thiamine diphosphate) (inhibited by coenzyme A); pyruvate synthase (PorA, PorC, PorB, PorD); PfoA (needs or is activated by a [4Fe-4S] iron-sulfur cluster, thiamine diphosphate) (inhibited by acetyl-CoA); Cre11.g473950.t1.1; pyruvate:ferredoxin oxidoreductase (β subunit, α subunit) (needs or is activated by a [4Fe-4S] iron-sulfur cluster, thiamine diphosphate) (inhibited by coenzyme A); pyruvate:ferredoxin oxidoreductase (PorD, PorA, PorC, PorB) (needs or is activated by a [2Fe-2S] iron-sulfur cluster, a [4Fe-4S] iron-sulfur cluster, thiamine diphosphate) (inhibited by nitrite); OFOR (2-oxoacid:ferredoxin oxidoreductase α subunit, 2-oxoacid:ferredoxin oxidoreductase β subunit); pyruvate:ferredoxin oxidoreductase (PorD, PorE, PorB, PorA, PorG)
